iRC1080: Sphingolipid metabolism
Organism: Chlamydomonas reinhardtii
10 reactions and 8 genes.

1. Serine C palmitoyltransferase, EC 2.3.1.50
   H+ + Palmitoyl-CoA (n-C16:0CoA) + L-Serine → 3 Dehydrosphinganine + CO2 + CoA  (cytosol)
   Genes: CRv4_Au5_s1_g2199_t1 and CRv4_Au5_s83_g15188_t1

2. 3 Dehydrosphinganine reductase, EC 1.1.1.102
   3 Dehydrosphinganine + H+ + NADPH → NADP+ + Sphinganine  (cytosol)
   Genes: CRv4_Au5_s17_g7096_t1

3. Phytosphingosine synthesis, EC 1.14.13.169
   H+ + NADPH + O2 + Sphinganine → H2O + NADP+ + Phytosphingosine  (cytosol)
   Genes: CRv4_Au5_s2_g8869_t1

4. Sphinganine oxidoreductase, EC 1.3.99.-
   FAD + Sphinganine ⇌ FADH2 + Sphingosine cytosol  (cytosol)
   Genes: CRv4_Au5_s12_g3635_t1 or CRv4_Au5_s17_g7462_t1

5. Sphingosine kinase, EC 2.7.1.91
   ATP + Sphingosine cytosol → ADP + H+ + Sphingosine 1-phosphate  (cytosol)
   Genes: CRv4_Au5_s12_g3675_t1

6. Sphingosine 1-phosphate phosphatase, EC 3.1.3.4
   H2O + Sphingosine 1-phosphate → Phosphate + Sphingosine cytosol  (cytosol)

7. Sphingosine 1-phosphate aldolase
   Sphingosine 1-phosphate → Ethanolamine phosphate + Hexadecenal  (cytosol)
   Genes: CRv4_Au5_s3_g10256_t1

8. Sphingolipid long chain base kinase  sphinganine, EC 2.7.1.91
   ATP + Sphinganine → ADP + H+ + Sphinganine 1 phosphate  (cytosol)
   Genes: CRv4_Au5_s12_g3675_t1

9. Sphinganine 1-phosphate phosphatase, EC 3.1.3.4, 3.1.3.-
   H2O + Sphinganine 1 phosphate → Phosphate + Sphinganine  (cytosol)

10. Sphinganine phosphate lyase, EC 4.1.2.27
   Sphinganine 1 phosphate → Ethanolamine phosphate + Hexadecanal  (cytosol)
   Genes: CRv4_Au5_s3_g10256_t1

Genes: CRv4_Au5_s17_g7096_t1, CRv4_Au5_s2_g8869_t1, CRv4_Au5_s1_g2199_t1, CRv4_Au5_s83_g15188_t1, CRv4_Au5_s12_g3635_t1, CRv4_Au5_s17_g7462_t1, CRv4_Au5_s3_g10256_t1, CRv4_Au5_s12_g3675_t1